4-(5-benzo(1,3)dioxol-5-yl-4-pyridin-2-yl-1H-imidazol-2-yl)benzamide (part 77 of 119)
Homo sapiens, Comparative Toxicogenomics Database, MeSH C459179

- [NOG protein co-treated with entinostat co-treated with dorsomorphin co-treated with 4-(5-benzo(1,3)dioxol-5-yl-4-pyridin-2-yl-1H-imidazol-2-yl)benzamide] results in increased expression of TACC1 mRNA (PMID 27188386)
- [NOG protein co-treated with entinostat co-treated with dorsomorphin co-treated with 4-(5-benzo(1,3)dioxol-5-yl-4-pyridin-2-yl-1H-imidazol-2-yl)benzamide] results in increased expression of TAFA2 mRNA (PMID 27188386)
- [NOG protein co-treated with entinostat co-treated with dorsomorphin co-treated with 4-(5-benzo(1,3)dioxol-5-yl-4-pyridin-2-yl-1H-imidazol-2-yl)benzamide] results in increased expression of TAFA4 mRNA (PMID 27188386)
- [NOG protein co-treated with entinostat co-treated with dorsomorphin co-treated with 4-(5-benzo(1,3)dioxol-5-yl-4-pyridin-2-yl-1H-imidazol-2-yl)benzamide] results in increased expression of TARS1 mRNA (PMID 27188386)
- [NOG protein co-treated with entinostat co-treated with dorsomorphin co-treated with 4-(5-benzo(1,3)dioxol-5-yl-4-pyridin-2-yl-1H-imidazol-2-yl)benzamide] results in increased expression of TC2N mRNA (PMID 27188386)
- [NOG protein co-treated with entinostat co-treated with dorsomorphin co-treated with 4-(5-benzo(1,3)dioxol-5-yl-4-pyridin-2-yl-1H-imidazol-2-yl)benzamide] results in increased expression of TCF24 mRNA (PMID 27188386)
- [NOG protein co-treated with entinostat co-treated with dorsomorphin co-treated with 4-(5-benzo(1,3)dioxol-5-yl-4-pyridin-2-yl-1H-imidazol-2-yl)benzamide] results in increased expression of TCF7L1 mRNA (PMID 27188386)
- [NOG protein co-treated with entinostat co-treated with dorsomorphin co-treated with 4-(5-benzo(1,3)dioxol-5-yl-4-pyridin-2-yl-1H-imidazol-2-yl)benzamide] results in increased expression of TCIRG1 mRNA (PMID 27188386)
- [NOG protein co-treated with entinostat co-treated with dorsomorphin co-treated with 4-(5-benzo(1,3)dioxol-5-yl-4-pyridin-2-yl-1H-imidazol-2-yl)benzamide] results in increased expression of TDRD12 mRNA (PMID 27188386)
- [NOG protein co-treated with entinostat co-treated with dorsomorphin co-treated with 4-(5-benzo(1,3)dioxol-5-yl-4-pyridin-2-yl-1H-imidazol-2-yl)benzamide] results in increased expression of TDRP mRNA (PMID 27188386)
- [NOG protein co-treated with entinostat co-treated with dorsomorphin co-treated with 4-(5-benzo(1,3)dioxol-5-yl-4-pyridin-2-yl-1H-imidazol-2-yl)benzamide] results in increased expression of TENT5B mRNA (PMID 27188386)
- [NOG protein co-treated with entinostat co-treated with dorsomorphin co-treated with 4-(5-benzo(1,3)dioxol-5-yl-4-pyridin-2-yl-1H-imidazol-2-yl)benzamide] results in increased expression of TESC mRNA (PMID 27188386)
- [NOG protein co-treated with entinostat co-treated with dorsomorphin co-treated with 4-(5-benzo(1,3)dioxol-5-yl-4-pyridin-2-yl-1H-imidazol-2-yl)benzamide] results in increased expression of TES mRNA (PMID 27188386)
- [NOG protein co-treated with entinostat co-treated with dorsomorphin co-treated with 4-(5-benzo(1,3)dioxol-5-yl-4-pyridin-2-yl-1H-imidazol-2-yl)benzamide] results in increased expression of TEX15 mRNA (PMID 27188386)
- [NOG protein co-treated with entinostat co-treated with dorsomorphin co-treated with 4-(5-benzo(1,3)dioxol-5-yl-4-pyridin-2-yl-1H-imidazol-2-yl)benzamide] results in increased expression of TFAP2A mRNA (PMID 27188386)
- [NOG protein co-treated with entinostat co-treated with dorsomorphin co-treated with 4-(5-benzo(1,3)dioxol-5-yl-4-pyridin-2-yl-1H-imidazol-2-yl)benzamide] results in increased expression of TFAP2C mRNA (PMID 27188386)
- [NOG protein co-treated with entinostat co-treated with dorsomorphin co-treated with 4-(5-benzo(1,3)dioxol-5-yl-4-pyridin-2-yl-1H-imidazol-2-yl)benzamide] results in increased expression of TFCP2L1 mRNA (PMID 27188386)
- [NOG protein co-treated with entinostat co-treated with dorsomorphin co-treated with 4-(5-benzo(1,3)dioxol-5-yl-4-pyridin-2-yl-1H-imidazol-2-yl)benzamide] results in increased expression of TFPI2 mRNA (PMID 27188386)
- [NOG protein co-treated with entinostat co-treated with dorsomorphin co-treated with 4-(5-benzo(1,3)dioxol-5-yl-4-pyridin-2-yl-1H-imidazol-2-yl)benzamide] results in increased expression of TGFB1I1 mRNA (PMID 27188386)
- [NOG protein co-treated with entinostat co-treated with dorsomorphin co-treated with 4-(5-benzo(1,3)dioxol-5-yl-4-pyridin-2-yl-1H-imidazol-2-yl)benzamide] results in increased expression of THBS2 mRNA (PMID 27188386)
- [NOG protein co-treated with entinostat co-treated with dorsomorphin co-treated with 4-(5-benzo(1,3)dioxol-5-yl-4-pyridin-2-yl-1H-imidazol-2-yl)benzamide] results in increased expression of THEMIS2 mRNA (PMID 27188386)
- [NOG protein co-treated with entinostat co-treated with dorsomorphin co-treated with 4-(5-benzo(1,3)dioxol-5-yl-4-pyridin-2-yl-1H-imidazol-2-yl)benzamide] results in increased expression of THRB mRNA (PMID 27188386)
- [NOG protein co-treated with entinostat co-treated with dorsomorphin co-treated with 4-(5-benzo(1,3)dioxol-5-yl-4-pyridin-2-yl-1H-imidazol-2-yl)benzamide] results in increased expression of THSD4 mRNA (PMID 27188386)
- [NOG protein co-treated with entinostat co-treated with dorsomorphin co-treated with 4-(5-benzo(1,3)dioxol-5-yl-4-pyridin-2-yl-1H-imidazol-2-yl)benzamide] results in increased expression of THSD7A mRNA (PMID 27188386)
- [NOG protein co-treated with entinostat co-treated with dorsomorphin co-treated with 4-(5-benzo(1,3)dioxol-5-yl-4-pyridin-2-yl-1H-imidazol-2-yl)benzamide] results in increased expression of TIMM44 mRNA (PMID 27188386)
- [NOG protein co-treated with entinostat co-treated with dorsomorphin co-treated with 4-(5-benzo(1,3)dioxol-5-yl-4-pyridin-2-yl-1H-imidazol-2-yl)benzamide] results in increased expression of TIMP4 mRNA (PMID 27188386)
- [NOG protein co-treated with entinostat co-treated with dorsomorphin co-treated with 4-(5-benzo(1,3)dioxol-5-yl-4-pyridin-2-yl-1H-imidazol-2-yl)benzamide] results in increased expression of TJP3 mRNA (PMID 27188386)
- [NOG protein co-treated with entinostat co-treated with dorsomorphin co-treated with 4-(5-benzo(1,3)dioxol-5-yl-4-pyridin-2-yl-1H-imidazol-2-yl)benzamide] results in increased expression of TLE2 mRNA (PMID 27188386)
- [NOG protein co-treated with entinostat co-treated with dorsomorphin co-treated with 4-(5-benzo(1,3)dioxol-5-yl-4-pyridin-2-yl-1H-imidazol-2-yl)benzamide] results in increased expression of TLL2 mRNA (PMID 27188386)
- [NOG protein co-treated with entinostat co-treated with dorsomorphin co-treated with 4-(5-benzo(1,3)dioxol-5-yl-4-pyridin-2-yl-1H-imidazol-2-yl)benzamide] results in increased expression of TMED5 mRNA (PMID 27188386)
- [NOG protein co-treated with entinostat co-treated with dorsomorphin co-treated with 4-(5-benzo(1,3)dioxol-5-yl-4-pyridin-2-yl-1H-imidazol-2-yl)benzamide] results in increased expression of TMEFF2 mRNA (PMID 27188386)
- [NOG protein co-treated with entinostat co-treated with dorsomorphin co-treated with 4-(5-benzo(1,3)dioxol-5-yl-4-pyridin-2-yl-1H-imidazol-2-yl)benzamide] results in increased expression of TMEM125 mRNA (PMID 27188386)
- [NOG protein co-treated with entinostat co-treated with dorsomorphin co-treated with 4-(5-benzo(1,3)dioxol-5-yl-4-pyridin-2-yl-1H-imidazol-2-yl)benzamide] results in increased expression of TMEM144 mRNA (PMID 27188386)
- [NOG protein co-treated with entinostat co-treated with dorsomorphin co-treated with 4-(5-benzo(1,3)dioxol-5-yl-4-pyridin-2-yl-1H-imidazol-2-yl)benzamide] results in increased expression of TMEM200B mRNA (PMID 27188386)
- [NOG protein co-treated with entinostat co-treated with dorsomorphin co-treated with 4-(5-benzo(1,3)dioxol-5-yl-4-pyridin-2-yl-1H-imidazol-2-yl)benzamide] results in increased expression of TMEM220 mRNA (PMID 27188386)
- [NOG protein co-treated with entinostat co-treated with dorsomorphin co-treated with 4-(5-benzo(1,3)dioxol-5-yl-4-pyridin-2-yl-1H-imidazol-2-yl)benzamide] results in increased expression of TMEM268 mRNA (PMID 27188386)
- [NOG protein co-treated with entinostat co-treated with dorsomorphin co-treated with 4-(5-benzo(1,3)dioxol-5-yl-4-pyridin-2-yl-1H-imidazol-2-yl)benzamide] results in increased expression of TMEM30B mRNA (PMID 27188386)
- [NOG protein co-treated with entinostat co-treated with dorsomorphin co-treated with 4-(5-benzo(1,3)dioxol-5-yl-4-pyridin-2-yl-1H-imidazol-2-yl)benzamide] results in increased expression of TMEM37 mRNA (PMID 27188386)
- [NOG protein co-treated with entinostat co-treated with dorsomorphin co-treated with 4-(5-benzo(1,3)dioxol-5-yl-4-pyridin-2-yl-1H-imidazol-2-yl)benzamide] results in increased expression of TMEM64 mRNA (PMID 27188386)
- [NOG protein co-treated with entinostat co-treated with dorsomorphin co-treated with 4-(5-benzo(1,3)dioxol-5-yl-4-pyridin-2-yl-1H-imidazol-2-yl)benzamide] results in increased expression of TMOD1 mRNA (PMID 27188386)
- [NOG protein co-treated with entinostat co-treated with dorsomorphin co-treated with 4-(5-benzo(1,3)dioxol-5-yl-4-pyridin-2-yl-1H-imidazol-2-yl)benzamide] results in increased expression of TMPRSS11E mRNA (PMID 27188386)
- [NOG protein co-treated with entinostat co-treated with dorsomorphin co-treated with 4-(5-benzo(1,3)dioxol-5-yl-4-pyridin-2-yl-1H-imidazol-2-yl)benzamide] results in increased expression of TMPRSS2 mRNA (PMID 27188386)
- [NOG protein co-treated with entinostat co-treated with dorsomorphin co-treated with 4-(5-benzo(1,3)dioxol-5-yl-4-pyridin-2-yl-1H-imidazol-2-yl)benzamide] results in increased expression of TNFRSF10A mRNA (PMID 27188386)
- [NOG protein co-treated with entinostat co-treated with dorsomorphin co-treated with 4-(5-benzo(1,3)dioxol-5-yl-4-pyridin-2-yl-1H-imidazol-2-yl)benzamide] results in increased expression of TNFRSF10C mRNA (PMID 27188386)
- [NOG protein co-treated with entinostat co-treated with dorsomorphin co-treated with 4-(5-benzo(1,3)dioxol-5-yl-4-pyridin-2-yl-1H-imidazol-2-yl)benzamide] results in increased expression of TNFRSF12A mRNA (PMID 27188386)
- [NOG protein co-treated with entinostat co-treated with dorsomorphin co-treated with 4-(5-benzo(1,3)dioxol-5-yl-4-pyridin-2-yl-1H-imidazol-2-yl)benzamide] results in increased expression of TNFRSF8 mRNA (PMID 27188386)
- [NOG protein co-treated with entinostat co-treated with dorsomorphin co-treated with 4-(5-benzo(1,3)dioxol-5-yl-4-pyridin-2-yl-1H-imidazol-2-yl)benzamide] results in increased expression of TNFSF11 mRNA (PMID 27188386)
- [NOG protein co-treated with entinostat co-treated with dorsomorphin co-treated with 4-(5-benzo(1,3)dioxol-5-yl-4-pyridin-2-yl-1H-imidazol-2-yl)benzamide] results in increased expression of TNFSF9 mRNA (PMID 27188386)
- [NOG protein co-treated with entinostat co-treated with dorsomorphin co-treated with 4-(5-benzo(1,3)dioxol-5-yl-4-pyridin-2-yl-1H-imidazol-2-yl)benzamide] results in increased expression of TNIK mRNA (PMID 27188386)
- [NOG protein co-treated with entinostat co-treated with dorsomorphin co-treated with 4-(5-benzo(1,3)dioxol-5-yl-4-pyridin-2-yl-1H-imidazol-2-yl)benzamide] results in increased expression of TNMD mRNA (PMID 27188386)
- [NOG protein co-treated with entinostat co-treated with dorsomorphin co-treated with 4-(5-benzo(1,3)dioxol-5-yl-4-pyridin-2-yl-1H-imidazol-2-yl)benzamide] results in increased expression of TNNC2 mRNA (PMID 27188386)
- [NOG protein co-treated with entinostat co-treated with dorsomorphin co-treated with 4-(5-benzo(1,3)dioxol-5-yl-4-pyridin-2-yl-1H-imidazol-2-yl)benzamide] results in increased expression of TNN mRNA (PMID 27188386)
- [NOG protein co-treated with entinostat co-treated with dorsomorphin co-treated with 4-(5-benzo(1,3)dioxol-5-yl-4-pyridin-2-yl-1H-imidazol-2-yl)benzamide] results in increased expression of TOX mRNA (PMID 27188386)
- [NOG protein co-treated with entinostat co-treated with dorsomorphin co-treated with 4-(5-benzo(1,3)dioxol-5-yl-4-pyridin-2-yl-1H-imidazol-2-yl)benzamide] results in increased expression of TPD52L1 mRNA (PMID 27188386)
- [NOG protein co-treated with entinostat co-treated with dorsomorphin co-treated with 4-(5-benzo(1,3)dioxol-5-yl-4-pyridin-2-yl-1H-imidazol-2-yl)benzamide] results in increased expression of TRIB3 mRNA (PMID 27188386)
- [NOG protein co-treated with entinostat co-treated with dorsomorphin co-treated with 4-(5-benzo(1,3)dioxol-5-yl-4-pyridin-2-yl-1H-imidazol-2-yl)benzamide] results in increased expression of TRIM14 mRNA (PMID 27188386)
- [NOG protein co-treated with entinostat co-treated with dorsomorphin co-treated with 4-(5-benzo(1,3)dioxol-5-yl-4-pyridin-2-yl-1H-imidazol-2-yl)benzamide] results in increased expression of TRIM22 mRNA (PMID 27188386)
- [NOG protein co-treated with entinostat co-treated with dorsomorphin co-treated with 4-(5-benzo(1,3)dioxol-5-yl-4-pyridin-2-yl-1H-imidazol-2-yl)benzamide] results in increased expression of TRIM24 mRNA (PMID 27188386)
- [NOG protein co-treated with entinostat co-treated with dorsomorphin co-treated with 4-(5-benzo(1,3)dioxol-5-yl-4-pyridin-2-yl-1H-imidazol-2-yl)benzamide] results in increased expression of TRIM25 mRNA (PMID 27188386)
- [NOG protein co-treated with entinostat co-treated with dorsomorphin co-treated with 4-(5-benzo(1,3)dioxol-5-yl-4-pyridin-2-yl-1H-imidazol-2-yl)benzamide] results in increased expression of TRIM69 mRNA (PMID 27188386)
- [NOG protein co-treated with entinostat co-treated with dorsomorphin co-treated with 4-(5-benzo(1,3)dioxol-5-yl-4-pyridin-2-yl-1H-imidazol-2-yl)benzamide] results in increased expression of TRIM6 mRNA (PMID 27188386)
- [NOG protein co-treated with entinostat co-treated with dorsomorphin co-treated with 4-(5-benzo(1,3)dioxol-5-yl-4-pyridin-2-yl-1H-imidazol-2-yl)benzamide] results in increased expression of TRIML2 mRNA (PMID 27188386)
- [NOG protein co-treated with entinostat co-treated with dorsomorphin co-treated with 4-(5-benzo(1,3)dioxol-5-yl-4-pyridin-2-yl-1H-imidazol-2-yl)benzamide] results in increased expression of TRNP1 mRNA (PMID 27188386)
- [NOG protein co-treated with entinostat co-treated with dorsomorphin co-treated with 4-(5-benzo(1,3)dioxol-5-yl-4-pyridin-2-yl-1H-imidazol-2-yl)benzamide] results in increased expression of TRPC6 mRNA (PMID 27188386)
- [NOG protein co-treated with entinostat co-treated with dorsomorphin co-treated with 4-(5-benzo(1,3)dioxol-5-yl-4-pyridin-2-yl-1H-imidazol-2-yl)benzamide] results in increased expression of TRPS1 mRNA (PMID 27188386)
- [NOG protein co-treated with entinostat co-treated with dorsomorphin co-treated with 4-(5-benzo(1,3)dioxol-5-yl-4-pyridin-2-yl-1H-imidazol-2-yl)benzamide] results in increased expression of TSPO mRNA (PMID 27188386)
- [NOG protein co-treated with entinostat co-treated with dorsomorphin co-treated with 4-(5-benzo(1,3)dioxol-5-yl-4-pyridin-2-yl-1H-imidazol-2-yl)benzamide] results in increased expression of TTC29 mRNA (PMID 27188386)
- [NOG protein co-treated with entinostat co-treated with dorsomorphin co-treated with 4-(5-benzo(1,3)dioxol-5-yl-4-pyridin-2-yl-1H-imidazol-2-yl)benzamide] results in increased expression of TTC39A mRNA (PMID 27188386)
- [NOG protein co-treated with entinostat co-treated with dorsomorphin co-treated with 4-(5-benzo(1,3)dioxol-5-yl-4-pyridin-2-yl-1H-imidazol-2-yl)benzamide] results in increased expression of TTC39B mRNA (PMID 27188386)
- [NOG protein co-treated with entinostat co-treated with dorsomorphin co-treated with 4-(5-benzo(1,3)dioxol-5-yl-4-pyridin-2-yl-1H-imidazol-2-yl)benzamide] results in increased expression of TTYH2 mRNA (PMID 27188386)
- [NOG protein co-treated with entinostat co-treated with dorsomorphin co-treated with 4-(5-benzo(1,3)dioxol-5-yl-4-pyridin-2-yl-1H-imidazol-2-yl)benzamide] results in increased expression of TUBB2A mRNA (PMID 27188386)
- [NOG protein co-treated with entinostat co-treated with dorsomorphin co-treated with 4-(5-benzo(1,3)dioxol-5-yl-4-pyridin-2-yl-1H-imidazol-2-yl)benzamide] results in increased expression of TUBB4A mRNA (PMID 27188386)
- [NOG protein co-treated with entinostat co-treated with dorsomorphin co-treated with 4-(5-benzo(1,3)dioxol-5-yl-4-pyridin-2-yl-1H-imidazol-2-yl)benzamide] results in increased expression of TYMSOS mRNA (PMID 27188386)
- [NOG protein co-treated with entinostat co-treated with dorsomorphin co-treated with 4-(5-benzo(1,3)dioxol-5-yl-4-pyridin-2-yl-1H-imidazol-2-yl)benzamide] results in increased expression of UBASH3B mRNA (PMID 27188386)
- [NOG protein co-treated with entinostat co-treated with dorsomorphin co-treated with 4-(5-benzo(1,3)dioxol-5-yl-4-pyridin-2-yl-1H-imidazol-2-yl)benzamide] results in increased expression of UGP2 mRNA (PMID 27188386)
- [NOG protein co-treated with entinostat co-treated with dorsomorphin co-treated with 4-(5-benzo(1,3)dioxol-5-yl-4-pyridin-2-yl-1H-imidazol-2-yl)benzamide] results in increased expression of UGT8 mRNA (PMID 27188386)
- [NOG protein co-treated with entinostat co-treated with dorsomorphin co-treated with 4-(5-benzo(1,3)dioxol-5-yl-4-pyridin-2-yl-1H-imidazol-2-yl)benzamide] results in increased expression of UNC5B mRNA (PMID 27188386)
- [NOG protein co-treated with entinostat co-treated with dorsomorphin co-treated with 4-(5-benzo(1,3)dioxol-5-yl-4-pyridin-2-yl-1H-imidazol-2-yl)benzamide] results in increased expression of USP25 mRNA (PMID 27188386)
- [NOG protein co-treated with entinostat co-treated with dorsomorphin co-treated with 4-(5-benzo(1,3)dioxol-5-yl-4-pyridin-2-yl-1H-imidazol-2-yl)benzamide] results in increased expression of USP28 mRNA (PMID 27188386)
- [NOG protein co-treated with entinostat co-treated with dorsomorphin co-treated with 4-(5-benzo(1,3)dioxol-5-yl-4-pyridin-2-yl-1H-imidazol-2-yl)benzamide] results in increased expression of USP32P2 mRNA (PMID 27188386)
- [NOG protein co-treated with entinostat co-treated with dorsomorphin co-treated with 4-(5-benzo(1,3)dioxol-5-yl-4-pyridin-2-yl-1H-imidazol-2-yl)benzamide] results in increased expression of USP43 mRNA (PMID 27188386)
- [NOG protein co-treated with entinostat co-treated with dorsomorphin co-treated with 4-(5-benzo(1,3)dioxol-5-yl-4-pyridin-2-yl-1H-imidazol-2-yl)benzamide] results in increased expression of USP9X mRNA (PMID 27188386)
- [NOG protein co-treated with entinostat co-treated with dorsomorphin co-treated with 4-(5-benzo(1,3)dioxol-5-yl-4-pyridin-2-yl-1H-imidazol-2-yl)benzamide] results in increased expression of UTF1 mRNA (PMID 27188386)
- [NOG protein co-treated with entinostat co-treated with dorsomorphin co-treated with 4-(5-benzo(1,3)dioxol-5-yl-4-pyridin-2-yl-1H-imidazol-2-yl)benzamide] results in increased expression of VAMP8 mRNA (PMID 27188386)
- [NOG protein co-treated with entinostat co-treated with dorsomorphin co-treated with 4-(5-benzo(1,3)dioxol-5-yl-4-pyridin-2-yl-1H-imidazol-2-yl)benzamide] results in increased expression of VASH2 mRNA (PMID 27188386)
- [NOG protein co-treated with entinostat co-treated with dorsomorphin co-treated with 4-(5-benzo(1,3)dioxol-5-yl-4-pyridin-2-yl-1H-imidazol-2-yl)benzamide] results in increased expression of VAT1L mRNA (PMID 27188386)
- [NOG protein co-treated with entinostat co-treated with dorsomorphin co-treated with 4-(5-benzo(1,3)dioxol-5-yl-4-pyridin-2-yl-1H-imidazol-2-yl)benzamide] results in increased expression of VENTX mRNA (PMID 27188386)
- [NOG protein co-treated with entinostat co-treated with dorsomorphin co-treated with 4-(5-benzo(1,3)dioxol-5-yl-4-pyridin-2-yl-1H-imidazol-2-yl)benzamide] results in increased expression of VEPH1 mRNA (PMID 27188386)
- [NOG protein co-treated with entinostat co-treated with dorsomorphin co-treated with 4-(5-benzo(1,3)dioxol-5-yl-4-pyridin-2-yl-1H-imidazol-2-yl)benzamide] results in increased expression of VGLL3 mRNA (PMID 27188386)
- [NOG protein co-treated with entinostat co-treated with dorsomorphin co-treated with 4-(5-benzo(1,3)dioxol-5-yl-4-pyridin-2-yl-1H-imidazol-2-yl)benzamide] results in increased expression of VHRT mRNA (PMID 27188386)
- [NOG protein co-treated with entinostat co-treated with dorsomorphin co-treated with 4-(5-benzo(1,3)dioxol-5-yl-4-pyridin-2-yl-1H-imidazol-2-yl)benzamide] results in increased expression of VRTN mRNA (PMID 27188386)
- [NOG protein co-treated with entinostat co-treated with dorsomorphin co-treated with 4-(5-benzo(1,3)dioxol-5-yl-4-pyridin-2-yl-1H-imidazol-2-yl)benzamide] results in increased expression of VSIG10 mRNA (PMID 27188386)
- [NOG protein co-treated with entinostat co-treated with dorsomorphin co-treated with 4-(5-benzo(1,3)dioxol-5-yl-4-pyridin-2-yl-1H-imidazol-2-yl)benzamide] results in increased expression of VWA8 mRNA (PMID 27188386)
- [NOG protein co-treated with entinostat co-treated with dorsomorphin co-treated with 4-(5-benzo(1,3)dioxol-5-yl-4-pyridin-2-yl-1H-imidazol-2-yl)benzamide] results in increased expression of WFDC2 mRNA (PMID 27188386)
- [NOG protein co-treated with entinostat co-treated with dorsomorphin co-treated with 4-(5-benzo(1,3)dioxol-5-yl-4-pyridin-2-yl-1H-imidazol-2-yl)benzamide] results in increased expression of WIF1 mRNA (PMID 27188386)
- [NOG protein co-treated with entinostat co-treated with dorsomorphin co-treated with 4-(5-benzo(1,3)dioxol-5-yl-4-pyridin-2-yl-1H-imidazol-2-yl)benzamide] results in increased expression of WNT4 mRNA (PMID 27188386)
- [NOG protein co-treated with entinostat co-treated with dorsomorphin co-treated with 4-(5-benzo(1,3)dioxol-5-yl-4-pyridin-2-yl-1H-imidazol-2-yl)benzamide] results in increased expression of WNT8A mRNA (PMID 27188386)
- [NOG protein co-treated with entinostat co-treated with dorsomorphin co-treated with 4-(5-benzo(1,3)dioxol-5-yl-4-pyridin-2-yl-1H-imidazol-2-yl)benzamide] results in increased expression of WWOX mRNA (PMID 27188386)
- [NOG protein co-treated with entinostat co-treated with dorsomorphin co-treated with 4-(5-benzo(1,3)dioxol-5-yl-4-pyridin-2-yl-1H-imidazol-2-yl)benzamide] results in increased expression of XBP1 mRNA (PMID 27188386)
- [NOG protein co-treated with entinostat co-treated with dorsomorphin co-treated with 4-(5-benzo(1,3)dioxol-5-yl-4-pyridin-2-yl-1H-imidazol-2-yl)benzamide] results in increased expression of ZFP42 mRNA (PMID 27188386)
- [NOG protein co-treated with entinostat co-treated with dorsomorphin co-treated with 4-(5-benzo(1,3)dioxol-5-yl-4-pyridin-2-yl-1H-imidazol-2-yl)benzamide] results in increased expression of ZHX2 mRNA (PMID 27188386)
- [NOG protein co-treated with entinostat co-treated with dorsomorphin co-treated with 4-(5-benzo(1,3)dioxol-5-yl-4-pyridin-2-yl-1H-imidazol-2-yl)benzamide] results in increased expression of ZIC3 mRNA (PMID 27188386)
- [NOG protein co-treated with entinostat co-treated with dorsomorphin co-treated with 4-(5-benzo(1,3)dioxol-5-yl-4-pyridin-2-yl-1H-imidazol-2-yl)benzamide] results in increased expression of ZNF165 mRNA (PMID 27188386)
- [NOG protein co-treated with entinostat co-treated with dorsomorphin co-treated with 4-(5-benzo(1,3)dioxol-5-yl-4-pyridin-2-yl-1H-imidazol-2-yl)benzamide] results in increased expression of ZNF296 mRNA (PMID 27188386)
- [NOG protein co-treated with entinostat co-treated with dorsomorphin co-treated with 4-(5-benzo(1,3)dioxol-5-yl-4-pyridin-2-yl-1H-imidazol-2-yl)benzamide] results in increased expression of ZNF589 mRNA (PMID 27188386)
- [NOG protein co-treated with entinostat co-treated with dorsomorphin co-treated with 4-(5-benzo(1,3)dioxol-5-yl-4-pyridin-2-yl-1H-imidazol-2-yl)benzamide] results in increased expression of ZNF600 mRNA (PMID 27188386)
- [NOG protein co-treated with entinostat co-treated with dorsomorphin co-treated with 4-(5-benzo(1,3)dioxol-5-yl-4-pyridin-2-yl-1H-imidazol-2-yl)benzamide] results in increased expression of ZNF814 mRNA (PMID 27188386)
- [NOG protein co-treated with entinostat co-treated with dorsomorphin co-treated with 4-(5-benzo(1,3)dioxol-5-yl-4-pyridin-2-yl-1H-imidazol-2-yl)benzamide] results in increased expression of ZSCAN10 mRNA (PMID 27188386)
- [NOG protein co-treated with entinostat co-treated with dorsomorphin co-treated with 4-(5-benzo(1,3)dioxol-5-yl-4-pyridin-2-yl-1H-imidazol-2-yl)benzamide] results in increased expression of ZYG11A mRNA (PMID 27188386)
- [NOG protein co-treated with mercuric bromide co-treated with dorsomorphin co-treated with 4-(5-benzo(1,3)dioxol-5-yl-4-pyridin-2-yl-1H-imidazol-2-yl)benzamide] results in decreased expression of NOS2 mRNA (PMID 27188386)
- [NOG protein co-treated with mercuric bromide co-treated with dorsomorphin co-treated with 4-(5-benzo(1,3)dioxol-5-yl-4-pyridin-2-yl-1H-imidazol-2-yl)benzamide] results in decreased expression of NPHP4 mRNA (PMID 27188386)
- [NOG protein co-treated with mercuric bromide co-treated with dorsomorphin co-treated with 4-(5-benzo(1,3)dioxol-5-yl-4-pyridin-2-yl-1H-imidazol-2-yl)benzamide] results in decreased expression of NPRL3 mRNA (PMID 27188386)
- [NOG protein co-treated with mercuric bromide co-treated with dorsomorphin co-treated with 4-(5-benzo(1,3)dioxol-5-yl-4-pyridin-2-yl-1H-imidazol-2-yl)benzamide] results in decreased expression of NPTX1 mRNA (PMID 27188386)
- [NOG protein co-treated with mercuric bromide co-treated with dorsomorphin co-treated with 4-(5-benzo(1,3)dioxol-5-yl-4-pyridin-2-yl-1H-imidazol-2-yl)benzamide] results in decreased expression of NR2F1-AS1 mRNA (PMID 27188386)
- [NOG protein co-treated with mercuric bromide co-treated with dorsomorphin co-treated with 4-(5-benzo(1,3)dioxol-5-yl-4-pyridin-2-yl-1H-imidazol-2-yl)benzamide] results in decreased expression of NR2F1 mRNA (PMID 27188386)
- [NOG protein co-treated with mercuric bromide co-treated with dorsomorphin co-treated with 4-(5-benzo(1,3)dioxol-5-yl-4-pyridin-2-yl-1H-imidazol-2-yl)benzamide] results in decreased expression of NR2F2 mRNA (PMID 27188386)
- [NOG protein co-treated with mercuric bromide co-treated with dorsomorphin co-treated with 4-(5-benzo(1,3)dioxol-5-yl-4-pyridin-2-yl-1H-imidazol-2-yl)benzamide] results in decreased expression of NRIP3 mRNA (PMID 27188386)
- [NOG protein co-treated with mercuric bromide co-treated with dorsomorphin co-treated with 4-(5-benzo(1,3)dioxol-5-yl-4-pyridin-2-yl-1H-imidazol-2-yl)benzamide] results in decreased expression of NRXN3 mRNA (PMID 27188386)
- [NOG protein co-treated with mercuric bromide co-treated with dorsomorphin co-treated with 4-(5-benzo(1,3)dioxol-5-yl-4-pyridin-2-yl-1H-imidazol-2-yl)benzamide] results in decreased expression of NSL1 mRNA (PMID 27188386)
- [NOG protein co-treated with mercuric bromide co-treated with dorsomorphin co-treated with 4-(5-benzo(1,3)dioxol-5-yl-4-pyridin-2-yl-1H-imidazol-2-yl)benzamide] results in decreased expression of OLFM3 mRNA (PMID 27188386)
- [NOG protein co-treated with mercuric bromide co-treated with dorsomorphin co-treated with 4-(5-benzo(1,3)dioxol-5-yl-4-pyridin-2-yl-1H-imidazol-2-yl)benzamide] results in decreased expression of OPLAH mRNA (PMID 27188386)
- [NOG protein co-treated with mercuric bromide co-treated with dorsomorphin co-treated with 4-(5-benzo(1,3)dioxol-5-yl-4-pyridin-2-yl-1H-imidazol-2-yl)benzamide] results in decreased expression of OSBPL6 mRNA (PMID 27188386)
- [NOG protein co-treated with mercuric bromide co-treated with dorsomorphin co-treated with 4-(5-benzo(1,3)dioxol-5-yl-4-pyridin-2-yl-1H-imidazol-2-yl)benzamide] results in decreased expression of PAMR1 mRNA (PMID 27188386)
- [NOG protein co-treated with mercuric bromide co-treated with dorsomorphin co-treated with 4-(5-benzo(1,3)dioxol-5-yl-4-pyridin-2-yl-1H-imidazol-2-yl)benzamide] results in decreased expression of PAPLN mRNA (PMID 27188386)
- [NOG protein co-treated with mercuric bromide co-treated with dorsomorphin co-treated with 4-(5-benzo(1,3)dioxol-5-yl-4-pyridin-2-yl-1H-imidazol-2-yl)benzamide] results in decreased expression of PAX6 mRNA (PMID 27188386)
- [NOG protein co-treated with mercuric bromide co-treated with dorsomorphin co-treated with 4-(5-benzo(1,3)dioxol-5-yl-4-pyridin-2-yl-1H-imidazol-2-yl)benzamide] results in decreased expression of PAXIP1-DT mRNA (PMID 27188386)
- [NOG protein co-treated with mercuric bromide co-treated with dorsomorphin co-treated with 4-(5-benzo(1,3)dioxol-5-yl-4-pyridin-2-yl-1H-imidazol-2-yl)benzamide] results in decreased expression of PCDH18 mRNA (PMID 27188386)
- [NOG protein co-treated with mercuric bromide co-treated with dorsomorphin co-treated with 4-(5-benzo(1,3)dioxol-5-yl-4-pyridin-2-yl-1H-imidazol-2-yl)benzamide] results in decreased expression of PCDH8 mRNA (PMID 27188386)
- [NOG protein co-treated with mercuric bromide co-treated with dorsomorphin co-treated with 4-(5-benzo(1,3)dioxol-5-yl-4-pyridin-2-yl-1H-imidazol-2-yl)benzamide] results in decreased expression of PCSK1 mRNA (PMID 27188386)
- [NOG protein co-treated with mercuric bromide co-treated with dorsomorphin co-treated with 4-(5-benzo(1,3)dioxol-5-yl-4-pyridin-2-yl-1H-imidazol-2-yl)benzamide] results in decreased expression of PCSK9 mRNA (PMID 27188386)
- [NOG protein co-treated with mercuric bromide co-treated with dorsomorphin co-treated with 4-(5-benzo(1,3)dioxol-5-yl-4-pyridin-2-yl-1H-imidazol-2-yl)benzamide] results in decreased expression of PDE10A mRNA (PMID 27188386)
- [NOG protein co-treated with mercuric bromide co-treated with dorsomorphin co-treated with 4-(5-benzo(1,3)dioxol-5-yl-4-pyridin-2-yl-1H-imidazol-2-yl)benzamide] results in decreased expression of PDK1 mRNA (PMID 27188386)
- [NOG protein co-treated with mercuric bromide co-treated with dorsomorphin co-treated with 4-(5-benzo(1,3)dioxol-5-yl-4-pyridin-2-yl-1H-imidazol-2-yl)benzamide] results in decreased expression of PEX13 mRNA (PMID 27188386)
- [NOG protein co-treated with mercuric bromide co-treated with dorsomorphin co-treated with 4-(5-benzo(1,3)dioxol-5-yl-4-pyridin-2-yl-1H-imidazol-2-yl)benzamide] results in decreased expression of PEX2 mRNA (PMID 27188386)
- [NOG protein co-treated with mercuric bromide co-treated with dorsomorphin co-treated with 4-(5-benzo(1,3)dioxol-5-yl-4-pyridin-2-yl-1H-imidazol-2-yl)benzamide] results in decreased expression of PGM5 mRNA (PMID 27188386)
